Pathway: 4-chlorobenzoate degradation
Organism: Pseudomonas sp. (strain CBS-3)

Class: Xenobiotic degradation

Sub-pathway: 4-hydroxybenzoate from 4-chlorobenzoate
Step 2 of 3: 4-chlorobenzoyl coenzyme A dehalogenase, UniProt A5JTM5, EC 3.8.1.7
  4-chlorobenzoyl-CoA + H2O = 4-hydroxybenzoyl-CoA + chloride + H(+) [RHEA:14853] PMID:1610806, PMID:7579994
  Regulation: Inactivated by 1 mM Ag(+) and by 5 mM Cu(2+). Partially inhibited by 5 mM Zn(2+), Mn(2+), Co(2+), Fe(2+) and Ni(2+). Unaffected by 10 mM Na(+), K(+) and Li(+) and by 0.5 mM Mg(2+), Mn(2+), Fe(2+), Ca(2+), Co(2+) and Zn(2+). Inhibited by the sulfhydryl blocking agent 5,5'-dithio-bis-(2-nitrobenzoate), SDS and N-bromosuccinimide. Unaffected by sodium azide and EDTA. Inactivated following treatment with diethyl pyrocarbonate; this inactivation is reversible by treatment with hydroxylamine.
  Function: Dehalogenates 4-chlorobenzoyl-CoA, 4-iodobenzoyl-CoA and 4-bromobenzoyl-CoA, but not 4-fluorobenzoyl-CoA. Inactive towards crotonyl-CoA, alpha-methylcrotonyl-CoA and beta-methylcrotonyl-CoA.
  Evidence for the pathway: experimental (PMID:1610806)
Step 2 of 3: 4-chlorobenzoate--CoA ligase, UniProt A5JTM6, EC 6.2.1.33
  4-chlorobenzoate + ATP + CoA = 4-chlorobenzoyl-CoA + AMP + diphosphate [RHEA:23220] PMID:1418673, PMID:1610806, PMID:9398293
  Cofactors: Mg(2+)
  Regulation: Unaffected by 5,5'-dithiobis-(2-nitrobenzoic acid), 4-chloromercuribenzoate and sodium azide. Inhibited by Cu(2+), Fe(2+) and Zn(2+). Unaffected by Na(+), K(+) and Li(+).
  Evidence for the pathway: experimental (PMID:1610806)
Step 3 of 3: 4-hydroxybenzoyl-CoA thioesterase, UniProt P56653, EC 3.1.2.23
  4-hydroxybenzoyl-CoA + H2O = 4-hydroxybenzoate + CoA + H(+) [RHEA:11948] PMID:1610806
  Regulation: Unaffected by EDTA, Mg(2+), Mn(2+), Fe(2+), Ca(2+), Co(2+) and Zn(2+).
  Evidence for the pathway: experimental (PMID:1610806)
